Reaction: diphosphate phosphohydrolase
KEGG reaction R00004
Also called: pyrophosphate phosphohydrolase

## Equation
Diphosphate + H2O <=> 2 Orthophosphate

## Compounds
* H2O (C00001, H2O)
* Orthophosphate (C00009, H3PO4)
* Diphosphate (C00013, H4P2O7)

## Enzymes
* inorganic diphosphatase (EC 3.6.1.1)

## Cross-references
* RHEA: 24579
